iEC1372_W3110: Glutathione metabolism
Organism: Escherichia coli str. K-12 substr. W3110
1 reaction and 1 gene.
The model file names no subsystems; reactions are grouped by the subsystem or pathway that their identifiers have in BiGG, VMH, KEGG or MetaCyc, so a group may be only a fragment of its pathway.

- 2 Reduced glutathione + Hydrogen peroxide -> Oxidized glutathione + 2 H2O in the cytosol. Glutathione peridoxase (EC 1.11.1.9), encoded by btuE [Y7U_RS08965].